Pathway figure: Effect of DAMPs on vascular ECs during sepsis or severe bacterial infections
Paper: Sepsis-Induced Endothelial Dysfunction: Permeability and Regulated Cell Death. Wei Zhang, et al. J Inflamm Res. 2024;17(NA). PMC11612565, F2
Possible Homo sapiens genes, matched automatically to the figure's text: HMGB1, CDH5, NLRP3

Caption: Effect of DAMPs on vascular ECs during sepsis or severe bacterial infections. Right: Histones primarily function via the activation of related signaling pathways by TLR4 and can phosphorylate VE-cadherin to further weaken the tight junctions between ECs. Center: HMGB1 and LPS combine and enter cells via endocytosis and activate the caspase1/11-related signaling pathway. Left: In ECs, heme promotes IL-1β release by activating the NLRP3 inflammasome, resulting in an inflammatory response. Created in BioRender. Jiang, L. (2024) http://BioRender.com/v55n286
